Enzyme: CLK4
Organism: Homo sapiens
Modification: phosphorylation
Protein name: Dual specificity protein kinase CLK4

Substrates and sites (the sources may list a subunit or partner of the modifying enzyme):
ABL1: Thr735 [PhosphoSite, SIGNOR; PMID 18794806]; Thr754 [HPRD, PhosphoSite, phosphoELM]
MITF: Tyr360 [REACH, SIGNOR; PMID 35092699]
NR5A1: Ser203 [SIGNOR; PMID 35592512]